BCAR3 (Homo sapiens): relations recorded in NCI Pathway Interaction Database
The pairs below are inferred automatically from reactions and complexes. Any citations are for those, not for the pair itself.

BCAR3 changes the state of CDC42 [PMID 1429634, 1439791, 1956381, 8798610, 8969170, 10523665 and 44 more].